EC 3.2.1.31: beta-glucuronidase (BRENDA) (part 3 of 4)
Reaction: a beta-D-glucuronoside + H2O = D-glucuronate + an alcohol

Xiong, A.; Peng, R.; Cheng, Z.; Li, Y.; Liu, J.; Zhuang, J.; Gao, F.; Xu, F.; Qiao, Y.; Zhang, Z.; Chen, J.; Yao, Q. Concurrent mutations in six amino acids in beta-glucuronidase improve its thermostability (2007), Protein Eng. Des. Sel., 20, 319-325.
Organisms: Escherichia coli
Substrates and products: 4-nitrophenyl beta-D-glucuronide + H2O -> 4-nitrophenol + D-glucuronic acid
KM: 0.208 mM for 4-nitrophenyl-beta-D-glucuronide (wild type enzyme); 0.414 mM for 4-nitrophenyl-beta-D-glucuronide (mutant enzyme Q493R/T509A/M532T/N550S/G559S/N566S)
kcat: 1100 s-1 for 4-nitrophenyl-beta-D-glucuronide (mutant enzyme Q493R/T509A/M532T/N550S/G559S/N566S); 1500 s-1 for 4-nitrophenyl-beta-D-glucuronide (wild type enzyme)
Specific activity: the specific activity of the wild type and mutant enzyme Q493R/T509A/M532T/N550S/G559S/N566S are approximately 142.9 and 43.1 units/mg at 37°C and pH 6.5
Variants: Q493R/T509A/M532T/N550S/G559S/N566S (mutant showing improved thermostability retaining 75% of its activity when heated at 80°C for 10 min)
pH optimum: 6.5
Temperature optimum: 45 °C (wild type enzyme); 65 °C (mutant enzymes Q493R/T509A/M532T/N550S/G559S/N566S)
Thermal stability: 70 °C (the wild type enzyme loses its activity completely after 10 min at 70°C)
Cloning: mutants expressed in Escherichia coli DH5alpha cells
Purification: nickel chelate affinity chromatography
Names used: GUS

George, J. Elevated serum beta-glucuronidase reflects hepatic lysosomal fragility following toxic liver injury in rats (2008), Biochem. Cell Biol., 86, 235-243.
Organisms: Rattus norvegicus
Source tissue: liver; serum
Application: medicine (after liver injury induced by ontraperitoneal injections of N-nitrosodimethylamine, a significant increase is observed in beta-glucuronidase levels in the serum, liver homogenate, and subcellular fractions, but not in the nuclear fraction, concomitant with a maximum lysosomal fragility on day 21 during the induced fibrosis)

Arul, L.; Benita, G.; Balasubramanian, P. Functional insight for beta-glucuronidase in Escherichia coli and Staphylococcus sp. RLH1 (2008), Bioinformation, 2, 339-343.
Organisms: Escherichia coli, Staphylococcus sp., Staphylococcus sp. RLH1
Protein: uidA (P05804) (isoform UidA) [Escherichia coli]; Q9AFA2 (RLH1) [Staphylococcus sp., Staphylococcus sp. RLH1]
Crystal structure: 3D model shows catalytic resiudes E396, E508, and Y471in loop regions [Staphylococcus sp.]
Application: biotechnology (comparison of Escherichia coli and Staphylococcus sp. RLH1 beta-glucuronidase as gene fusion markers in plant transformation experiments. The Staphylococcus enzyme shows higher catalytic activity and increased accessible surface area of active site residues compared with the Escherichia coli protein) [Escherichia coli, Staphylococcus sp.]
Names used: GusA (isoform) [Staphylococcus sp.]; UidA (isoform) [Escherichia coli]

Liang, J.; Yang, L.; Chen, X.; Li, L.; Guo, D.; Li, H.; Zhang, B. Cloning and characterization of the promoter of the 9-cis-epoxycarotenoid dioxygenase gene in Arachis hypogaea L (2009), Biosci. Biotechnol. Biochem., 73, 2103-2106.
Organisms: Agrobacterium sp., Agrobacterium sp. GV3101
Activators (+): abscisic acid (1.49fold increased enzyme activity after application of 100 micromo/l abscisic acid for 6 h) [Agrobacterium sp.]; 85.2% increased activity in response to 250 mmol/l NaCl for 8 h [Agrobacterium sp.]; increased expression and 1.87fold enzyme activity at dehydratation [Agrobacterium sp.]; salicylic acid (44.6% increase of enzyme activity after treatment with 1 mmol/l salicylic acid for 5 h) [Agrobacterium sp.]
Source tissue: cotyledon [Agrobacterium sp.]; hypocotyl [Agrobacterium sp.]; leaf [Agrobacterium sp.]; radicle [Agrobacterium sp.]; seedling [Agrobacterium sp.]
Variants: fusion gene of beta-glucuronidase with promoter gene of 9-cis-epoxycarotenoid dioxygenase, EC 1.13.11.51 [Agrobacterium sp.]; mut-1 (base-substituted mutant, less induction of enzyme activity) [Agrobacterium sp.]; mut-2 (base-substituted mutant, less induction of enzyme activity) [Agrobacterium sp.]
Cloning: expression in transgenic Arabidopsis [Agrobacterium sp.]
Names used: beta-glucuronidase [Agrobacterium sp.]

Maruti, S.S.; Chang, J.L.; Prunty, J.A.; Bigler, J.; Schwarz, Y.; Li, S.S.; Li, L.; King, I.B.; Potter, J.D.; Lampe, J.W. Serum beta-glucuronidase activity in response to fruit and vegetable supplementation: a controlled feeding study (2008), Cancer Epidemiol. Biomarkers Prev., 17, 1808-1812.
Organisms: Homo sapiens
Application: nutrition (crossover feeding trial in healthy women and men with a diet high in selected citrus fruit, crucifers and soy and a diet devoid of fruits, vegetables, and soy. Participants of the fruit and soy diet display a signifcantly higher beta-glucuronidase activity than those with the basal diet, where the enzyme activity decreased during the diet. Response to the diet does not differ by sex)

Konishi, T.; Kotake, T.; Soraya, D.; Matsuoka, K.; Koyama, T.; Kaneko, S.; Igarashi, K.; Samejima, M.; Tsumuraya, Y. Properties of family 79 beta-glucuronidases that hydrolyze beta-glucuronosyl and 4-O-methyl-beta-glucuronosyl residues of arabinogalactan-protein (2008), Carbohydr. Res., 343, 1191-1201.
Organisms: Aspergillus niger, Neurospora crassa
Protein: NCU00937 (Q7SFB0) [Neurospora crassa]
Substrates and products: 4-methyl-beta-GlcA(1-6)beta-Gal(1-6)Gal + H2O -> 4-methyl-D-glucuronate + beta-Gal(1-6)Gal (product: 4.8% of the activity with 4-nitrophenyl beta-D-glucuronic acid) [Neurospora crassa]; 4-methyl-beta-GlcA(1-6)beta-Gal(1-6)Gal + H2O -> 4-methyl-D-glucuronate + beta-Gal(1-6)Gal (product: 42.6% of the activity with 4-nitrophenyl beta-D-glucuronic acid) [Aspergillus niger]; 4-nitrophenyl beta-D-glucoside + H2O -> 4-nitrophenol + beta-D-glucose [Aspergillus niger, Neurospora crassa]; 4-nitrophenyl beta-D-glucuronic acid + H2O -> 4-nitrophenol + D-glucuronic acid [Aspergillus niger, Neurospora crassa]; beta-GlcA(1-6)beta-Gal(1-6)Gal + H2O -> D-glucuronate + beta-Gal(1-6)Gal (product: 67.4% of the activity with 4-nitrophenyl beta-D-glucuronic acid) [Neurospora crassa]; beta-GlcA(1-6)betaGal(1-6)Gal + H2O -> D-glucuronate + beta-Gal(1-6)Gal (product: 94.6% of the activity with 4-nitrophenyl beta-D-glucuronic acid) [Aspergillus niger]; GlcA-beta(1-6)Gal + H2O -> D-glucuronate + D-galactopyranose (49.9% of the activity with 4-nitrophenyl beta-D-glucuronic acid) [Neurospora crassa]; GlcAbeta(1-6)Gal + H2O -> D-glucuronate + D-galactopyranose (85.7% of the activity with 4-nitrophenyl beta-D-glucuronic acid) [Aspergillus niger]; enzyme additionally catalyzes the transglycosylation of glucuronic acid residues from 4-nitrophenyl beta-D-glucuronic acid to various monosaccharide acceptors such as glucose, galactose, and xylose [Aspergillus niger, Neurospora crassa]
KM: 0.0304 mM for 4-nitrophenyl beta-D-glucoside [Aspergillus niger]; 0.0383 mM for 4-nitrophenyl beta-D-glucoside [Neurospora crassa]; 0.378 mM for GlcAbeta(1-6)Gal [Neurospora crassa]; 0.422 mM for GlcAbeta(1-6)Gal [Aspergillus niger]
Specific activity: 29.3 µmol/min/mg (pH 6.0, 37°C) [Neurospora crassa]; 30.6 µmol/min/mg (pH 4.0, 37°C) [Aspergillus niger]
Post-translational modification: glycoprotein (sequence contains 12 putative glycosylation sites) [Neurospora crassa]; glycoprotein (sequence contains 12 putative glycosylation sites. Treatment with endoglycanase F reduces the molecular mass to 55000 Da) [Aspergillus niger]; proteolytic modification (sequence contains a putative signal sequence, calculated molecular mass of immature protein is 58859) [Aspergillus niger]; proteolytic modification (sequence contains a putative signal sequence, calculated molecular mass of immature protein is 60235) [Neurospora crassa]
Subunits: x * 56682, calculated, mature protein, x * 85700, SDS-PAGE [Aspergillus niger]; x * 58123, calculated, mature protein, x * 90100, SDS-PAGE [Neurospora crassa]
Molecular weight: 56682 Da (x * 56682, calculated, mature protein, x * 85700, SDS-PAGE) [Aspergillus niger]; 58123 Da (x * 58123, calculated, mature protein, x * 90100, SDS-PAGE) [Neurospora crassa]; 85700 Da (x * 56682, calculated, mature protein, x * 85700, SDS-PAGE) [Aspergillus niger]; 90100 Da (x * 58123, calculated, mature protein, x * 90100, SDS-PAGE) [Neurospora crassa]
pH optimum: 3-4 [Aspergillus niger]; 6 (activity gradually decreases below) [Neurospora crassa]
Temperature optimum: 45 °C [Aspergillus niger, Neurospora crassa]
pI: 5.1 (calculated) [Aspergillus niger]; 6.8 (calculated) [Neurospora crassa]
pH stability: 1-7 (stable) [Aspergillus niger]; 6-9 (stable) [Neurospora crassa]
Thermal stability: 50 °C (30 min, 50% loss of activity) [Aspergillus niger, Neurospora crassa]
Cloning: expression in Pichia pastoris [Aspergillus niger, Neurospora crassa]
Names used: GlcAase [Aspergillus niger, Neurospora crassa]

Izagirre, U.; Angulo, E.; Wade, S.C.; ap Gwynn, I.; Marigomez, I. beta-Glucuronidase and hexosaminidase are marker enzymes for different compartments of the endo-lysosomal system in mussel digestive cells (2009), Cell Tissue Res., 335, 441-454.
Organisms: Mytilus galloprovincialis
Protein: B0FN51 (fragment)
Specific activity: 80-150 µmol/min/mg
Localisation: lysosome (beta-glucuronidase is present in every compartment of the digestive cell endo-lysosomal compartment and appears to be not necessarily membrane-bound. Enzyme is released to the digestive alveolar lumen in secretory lysosomes produced by basophilic cells and endocytosed by digestive cells)
Source tissue: digestive cell
Application: analysis (in environmental toxicology, techniques used to visualise lysosomes in order to determine their responses to pollutants are the lysosomal structural changes test and the lysosomal membrane stability test are based on the histochemical application of lysosomal marker enzymes. In mussel digestive cells, the marker enzymes used are beta-glucuronidase and hexosaminidase. beta-Glucuronidase, but not hexosaminindase, histochemistry provides an appropriate marker for the lysosomal structural changes test and that, although both lysosomal marker enzymes can be employed in the lysosomal membrane stability test, different values would be obtained depending on the marker enzyme employed); toxicology (in environmental toxicology, techniques used to visualise lysosomes in order to determine their responses to pollutants are the lysosomal structural changes test and the lysosomal membrane stability test are based on the histochemical application of lysosomal marker enzymes. In mussel digestive cells, the marker enzymes used are beta-glucuronidase and hexosaminidase. beta-Glucuronidase, but not hexosaminindase, histochemistry provides an appropriate marker for the lysosomal structural changes test and that, although both lysosomal marker enzymes can be employed in the lysosomal membrane stability test, different values would be obtained depending on the marker enzyme employed)

O'Leary, K.A.; Day, A.J.; Needs, P.W.; Sly, W.S.; O'Brien, N.M.; Williamson, G. Flavonoid glucuronides are substrates for human liver beta-glucuronidase (2001), FEBS Lett., 503, 103-106.
Organisms: Homo sapiens
Substrates and products: 4-nitrophenyl beta-D-glucuronide + H2O -> 4-nitrophenol + D-glucuronic acid; daidzein 7-O-beta-D-glucuronide + H2O -> daidzein + D-glucuronate; equol 7-O-beta-D-glucuronide + H2O -> equol + D-glucuronate; kaempferol 3-O-beta-D-glucuronide + H2O -> kaempferol + D-glucuronate; quercetin 3-O-beta-D-glucuronide + H2O -> quercetin + D-glucuronate; quercetin 4'-O-beta-D-glucuronide + H2O -> quercetin + beta-D-glucuronate; quercetin 7-O-beta-D-glucuronide + H2O -> quercetin + D-glucuronate; quercetin-4'-O-glucuronide + H2O -> quercetin + D-glucuronate
Inhibitors (-): saccharo-1,4-lactone (complete inhibition of liver enzyme)
KM: 0.025 mM for kaempferol 3-O-beta-D-glucuronide (pH 7.2, 37°C); 0.048 mM for quercetin 4'-O-beta-D-glucuronide (pH 7.2, 37°C); 0.167 mM for quercetin-3-O-beta-D-glucuronide (pH 7.2, 37°C); 0.237 mM for quercetin 7-O-beta-D-glucuronide (pH 7.2, 37°C); 0.266 mM for equol 7-O-beta-D-glucuronide (pH 7.2, 37°C); 0.272 mM for daidzein 7-O-beta-D-glucuronide (pH 7.2, 37°C); 1.4 mM for 4-nitrophenyl-beta-D-glucuronide (pH 7.2, 37°C)
kcat: 0.26 s-1 for quercetin 4'-O-beta-D-glucuronide (pH 7.2, 37°C); 0.35 s-1 for equol 7-O-beta-D-glucuronide (pH 7.2, 37°C); 0.65 s-1 for kaempferol 3-O-beta-D-glucuronide (pH 7.2, 37°C); 0.67 s-1 for 4-nitrophenyl-beta-D-glucuronide (pH 7.2, 37°C); 1.07 s-1 for daidzein 7-O-beta-D-glucuronide (pH 7.2, 37°C); 1.65 s-1 for quercetin 7-O-beta-D-glucuronide (pH 7.2, 37°C); 1.9 s-1 for quercetin-3-O-beta-D-glucuronide (pH 7.2, 37°C)
Source tissue: liver

Sabbe, M.B.; Desruelles, D.; Lissens, W. Is beta-glucuronidase a clinical useful biomarker for an acute organophosphorus poisoning? (2008), Hum. Exp. Toxicol., 27, 431-433.
Organisms: Homo sapiens
Source tissue: plasma
Application: medicine (measurement of beta-glucuronidase activity has no additive clinical value following a parathion overdose in humans); toxicology (measurement of beta-glucuronidase activity has no additive clinical value following a parathion overdose in humans)

Horakova, K.; Mlejnkova, H.; Mlejnek, P. Specific detection of Escherichia coli isolated from water samples using polymerase chain reaction targeting four genes: cytochrome bd complex, lactose permease, beta-D-glucuronidase, and beta-D-galactosidase (2008), J. Appl. Microbiol., 105, 970-976.
Organisms: Escherichia coli
Application: analysis (precise and reliable detection of Escherichia coli strains for differentiation from biochemically and ohylogenetically related bacteria. Method is based on polymerase chain reaction, in which four genes coding for lactose permease, cytochrome bd complex, beta-D-glucuronidase, and beta-D-galactosidase, serve as target DNA sequences)

Maheux, A.F.; Huppe, V.; Boissinot, M.; Picard, F.J.; Bissonnette, L.; Bernier, J.L.; Bergeron, M.G. Analytical limits of four beta-glucuronidase and beta-galactosidase-based commercial culture methods used to detect Escherichia coli and total coliforms (2008), J. Microbiol. Methods, 75, 506-514.
Organisms: Escherichia coli
Application: analysis (comparison of commercially available kits to assess water quality and evaluation of their ability to detect Escherichia coli. Chromocult, MI agar, Readycult, and Colilert detect beta-glucuronidase production from respectively 79.9, 79.9, 81.1, and 51.4% of the 74 Escherichia coli strains tested. These four methods detect beta-galactosidase production from respectively 85.1, 73.8, 84.1, and 84.1% of the total coliform strains tested. The high level of false-negative results for Escherichia coli recognition obtained by all four methods suggests that they may not be appropriate for identification of presumptive Escherichia coli strains)

Fricker, C.R.; DeSarno, M.; Warden, P.S.; Eldred, B.J. False-negative beta-D-glucuronidase reactions in membrane lactose glucuronide agar medium used for the simultaneous detection of coliforms and Escherichia coli from water (2008), Lett. Appl. Microbiol., 47, 539-542.
Organisms: Escherichia coli
Application: analysis (comparison of commercially available kits used for the simultaneous detection of coliforms and Escherichia coli from water. Membrane lactose glucuronide agar, Colilert-18, MI agar, Colitag and Chromocult agar to detect beta-D-glucuronidase activity are tested with over 1000 isolates of Escherichia coli recovered from naturally contaminated water samples. Four of the media give very similar results but membrane lactose glucuronide agar fails to detect glucuronidase activity in 15.6% of the cultures tested)

Eudes, A.; Mouille, G.; Thevenin, J.; Goyallon, A.; Minic, Z.; Jouanin, L. Purification, cloning and functional characterization of an endogenous beta-glucuronidase in Arabidopsis thaliana (2008), Plant Cell Physiol., 49, 1331-1341.
Organisms: Arabidopsis thaliana
Protein: isoform Gus2
Substrates and products: 4-nitrophenyl beta-D-glucuronide + H2O -> 4-nitrophenol + D-glucuronic acid
Specific activity: 23 µmol/min/mg (pH 5.0, 45°C)
Variants: arabinogalactan protein isloated from a GUS2 knock-out insertion line shows higher glucuronic acid content than wild-type. A transgenic line overexpressing the gene shows markedly lower glucuronic acid content in arabinogalactan proteins and displays increased hipocotyl and root lengths, while the knock-out line displays reduced hipocotyl and root lengths compared with wild-type
Subunits: monomer (1 * 55000, SDS-PAGE)
Molecular weight: 55000 Da (gel filtration)
pH optimum: 5
Temperature optimum: 55 °C
Names used: Gus2 (isoform)

Voitsekhovskaja, O.V.; Rudashevskaya, E.L.; Demchenko, K.N.; Pakhomova, M.V.; Batashev, D.R.; Gamalei, Y.V.; Lohaus, G.; Pawlowski, K. Evidence for functional heterogeneity of sieve element-companion cell complexes in minor vein phloem of Alonsoa meridionalis (2009), J. Exp. Bot., 60, 1873-1883.
Organisms: Arabidopsis thaliana
Expression: expression confined to the vascular system of cotyledon, in small developing leaves expression in leaf trichomes, beginning expression in veins of distal part of the lamina with leaves becoming larger, in mature flowering plants grwon on pot soil expression in vascular tissue of leaves, green sepals and siliques; up-regulated (enhanced expression when grown on agar plates supplemented with 4% sucrose under high light growth conditions)
Names used: beta-glucuronidase (fusion product with stachyose synthetase, EC 2.4.1.67); GUS

Chilke, A.M. Kinetic study of hepatic beta-glucuronidase in the Indian major carp, Labeo rohita (Hamilton) (2010), Fish Physiol. Biochem., 36, 1145-1149.
Organisms: Labeo rohita
Protein: Indian major carp, matured and healthy male fish
Substrates and products: phenolphthalein-beta-D-glucuronic acid + H2O => phenolphthalein + D-glucuronic acid
KM: kinetics; 2.907 mM for phenolphthalein-beta-D-glucuronic acid (pH 5.0, 52°C)
Localisation: lysosome
Source tissue: liver
pH optimum: 5 (liver enzyme)
pH range: 3-6.5 (pH profile, liver enzyme)
Temperature optimum: 52 °C (liver enzyme)
Temperature range: 38-70 °C (inactive at 80°C, temperature profile, liver enzyme)

Chilke, A.M. In situ kinetics of renal beta-glucuronidase in teleost, Labeo rohita (Hamilton) (2009), Fish Physiol. Biochem., 36, 911-915.
Organisms: Labeo rohita
Protein: Indian major carp
Expression: up-regulated (beta-glucuronidase is a lysosomal enzyme that increases in the tissues of animals in response to xenobiotics entering the body)
Localisation: lysosome
Source tissue: kidney; beta-glucuronidase is a lysosomal enzyme that increases in the tissues of animals in response to xenobiotics entering the body
pH optimum: 5 (kidney enzyme)
pH range: 3-7 (pH profile, kidney enzyme)
Temperature optimum: 52 °C (kidney enzyme)
Temperature range: 38-70 °C (temperature profile, inactive above 70°C, kidney enzyme)

Mueller, J.; Nillius, D.; Hehl, A.; Hemphill, A.; Mueller, N. Stable expression of Escherichia coli beta-glucuronidase A (GusA) in Giardia lamblia: application to high-throughput drug susceptibility testing (2009), J. Antimicrob. Chemother., 64, 1187-1191.
Organisms: Escherichia coli
Substrates and products: 4-nitrophenyl D-glucuronide + H2O -> 4-nitrophenol + D-glucuronate; 5-bromo-4-chloro-3-indoyl-beta-D-glucuronide + H2O -> 5-bromo-4-chloro-1H-indol-3-ol + beta-D-glucuronate
pH optimum: 7 (assay at)
Temperature optimum: 37 °C (assay at)
Cloning: recombinant expression of His-tagged GusA in Escherichia coli strain TOP10 and BL21, stable expression of GusA in Gardia lamblia strain WB C6 trophozoites, under control of the promoter from the glutamate dehydrogenase, gdh, gene, for establishing a system to test enzyme susceptibility to the anti-giardial drugs nitazoxanide and metronidazole, overview
Application: drug development (stable expression of GusA in Gardia lamblia strain WB C6 for establishing a system to test enzyme susceptibility to the anti-giardial drugs nitazoxanide and metronidazole, overview); molecular biology (stable expression of GusA in Gardia lamblia strain WB C6 for establishing a system to test enzyme susceptibility to the anti-giardial drugs nitazoxanide and metronidazole, overview)
Names used: beta-glucuronidase A; GusA

Schreiber, R.; Taschler, U.; Wolinski, H.; Seper, A.; Tamegger, S.N.; Graf, M.; Kohlwein, S.D.; Haemmerle, G.; Zimmermann, R.; Zechner, R.; Lass, A. Esterase 22 and beta-glucuronidase hydrolyze retinoids in mouse liver (2009), J. Lipid Res., 50, 2514-2523.
Organisms: Mus musculus
Protein: adult male C57BL/6 mice
Natural substrates and products: the beta-glucuronidase forms a complex with esterase 22 in the liver. Gus colocalizes with Es22 at the endoplasmic reticulum but does not affect its retinoyl ester hydrolase activity; retinyl-beta-glucuronide + H2O -> retinol + D-glucuronide
Function: physiological function (beta-glucuronidase forms a complex with esterase 22 in the liver, both esterase Es22 and Gus play a role in liver retinoid metabolism)
Localisation: endoplasmic reticulum (the beta-glucuronidase forms a complex with esterase 22 in the liver. Gus colocalizes with Es22 at the endoplasmic reticulum but does not affect its RE hydrolase activity)
Source tissue: liver
pH optimum: 8 (assay at, recombinant RFP-tagged enzyme)
Temperature optimum: 37 °C (assay at, recombinant RFP-tagged enzyme)
Cloning: expression of red fluorescent protein, RFP, fusion Gus in COS-7 cells, coexpression with GFP-tagged esterase 22
Names used: GUS

Kim, H.S.; Kim, J.Y.; Park, M.S.; Zheng, H.; Ji, G.E. Cloning and expression of beta-glucuronidase from Lactobacillus brevis in E. coli and application in the bioconversion of baicalin and wogonoside (2009), J. Microbiol. Biotechnol., 19, 1650-1655.
Organisms: Levilactobacillus brevis, Levilactobacillus brevis RO1
Substrates and products: 4-nitrophenyl beta-D-glucuronide + H2O -> 4-nitrophenol + beta-D-glucuronate [Levilactobacillus brevis, Levilactobacillus brevis RO1]; baicalin + H2O -> baicalein + beta-D-glucuronate [Levilactobacillus brevis, Levilactobacillus brevis RO1]; wogonin 7-O-beta-D-glucuronide + H2O -> wogonin + beta-D-glucuronate [Levilactobacillus brevis, Levilactobacillus brevis RO1]
Specific activity: 1284 µmol/min/mg (purified recombinant enzyme) [Levilactobacillus brevis]
Subunits: x * 71000, recombinant enzyme, SDS-PAGE [Levilactobacillus brevis]
Molecular weight: 71000 Da (x * 71000, recombinant enzyme, SDS-PAGE) [Levilactobacillus brevis]
pH optimum: 5 (recombinant enzyme) [Levilactobacillus brevis]
Temperature optimum: 37 °C (recombinant enzyme) [Levilactobacillus brevis]
pH stability: 5-8 (80 min, purified recombinant enzyme, 37°C, completely stable) [Levilactobacillus brevis]
Thermal stability: 37 °C (80 min, purified recombinant enzyme, pH 5.0-8.0, completely stable) [Levilactobacillus brevis]; 50 °C (purified recombinant enzyme, half-life is over 2 h) [Levilactobacillus brevis]; 60 °C (purified recombinant enzyme, half-life is 1 h) [Levilactobacillus brevis]
Cloning: GUS, DNA and amino acid sequence determination, analysis and comparison, overexpression of the His-tagged enzyme in Escherichia coli strain GMS407 [Levilactobacillus brevis]
Purification: recombinant GUS from Escherichia coli strain GMS407 [Levilactobacillus brevis]
Names used: GUS [Levilactobacillus brevis]; the enzyme belongs to glycosyl hydrolase family 2 with three conserved domains [Levilactobacillus brevis]

Zhang, Y.; Wu, H.; Li, L.; Li, J.; Jiang, Z.; Jiang, Y.; Chen, Y. Enzymatic conversion of baicalin into baicalein by beta-glucuronidase encapsulated in biomimetic core-shell structured hybrid capsules (2009), J. Mol. Catal. B, 57, 130-135.
Organisms: Escherichia coli
Substrates and products: baicalin + H2O a major flavonoid derived from the root of Scutellaria baicalensis; products: baicalein + beta-D-glucuronate productivity of 73%
Variants: encapsulation of the enzyme in biomimetic alginate/protamine/silica capsules increases the enzyme storage, recycling, pH and thermostability compared to free enzyme, overview. No appreciable loss in activity during 10 repeated reaction cycles
Temperature optimum: 60 free and encapsulated enzyme
Names used: GUS
Temperature Range [°C]: 30 70 temperature profile
Temperature Stability [°C]: 37 enzyme encapsulated in biomimetic alginate/protamine/silica capsules, no loss of activity after 11 days, 90% remaining activity after 26 days
pH Optimum: 7 free and encapsulated enzyme
pH Range: 4 9 pH profile

Krahulec, J.; Szemes, T.; Krahulcova, J. Bioinformatics characterization of potential new beta-glucuronidase from Streptococcus equi subsp. zooepidemicus (2010), Mol. Biotechnol., 44, 232-241.
Organisms: Streptococcus equi subsp. zooepidemicus
Protein: Q2PBR7 (part of the normal flora of the respiratory and urogenital tracts of equines)
Subunits: domain organization, overview
Cloning: DNA and amino acid sequence determination and analysis, sequence comparisons, phylogenetic tree
Names used: the enzyme belongs to the glycosyl hydrolases family 2

Maruti, S.S.; Li, L.; Chang, J.L.; Prunty, J.; Schwarz, Y.; Li, S.S.; King, I.B.; Potter, J.D.; Lampe, J.W. Dietary and demographic correlates of serum beta-glucuronidase activity (2010), Nutr. Cancer, 62, 208-219.
Organisms: Homo sapiens
Activators (+): higher beta-glucuronidase activity is significantly associated with being male, over 30 years old, non-Caucasian, overweighted, and exhibiting higher intakes of gamma-tocopherol. Several dietary and nondietary factors are associated with beta-glucuronidase activity
Inhibitors (-): lower beta-glucuronidase activity is significantly associated with higher intakes of calcium, iron, and magnesium. Several dietary and nondietary factors are associated with beta-glucuronidase activity. The botanical families Cruciferae, Rutaceae, Compositae, Roseaceae, and Umbelliferae might decrease the enzyme activity when being part of the diet
Function: malfunction (beta-glucuronidase, an acid hydrolase that deconjugates glucuronides, may increase cancer risk); physiological function (beta-glucuronidase, an acid hydrolase that deconjugates glucuronides, may increase cancer risk)

Tzou, S.C.; Roffler, S.; Chuang, K.H.; Yeh, H.P.; Kao, C.H.; Su, Y.C.; Cheng, C.M.; Tseng, W.L.; Shiea, J.; Harm, I.H.; Cheng, K.W.; Chen, B.M.; Hwang, J.J.; Cheng, T.L.; Wang, H.E. Micro-PET imaging of beta-glucuronidase activity by the hydrophobic conversion of a glucuronide probe (2009), Radiology, 252, 754-762.
Organisms: Mus musculus
Protein: female BALB/c mice
Substrates and products: phenolphthalein beta-D-glucuronide + H2O -> phenolphthalein + beta-D-glucuronate (determination of specific activity in betaG-expressing tumour CT26 cells using radio-labeled substrate)
Inhibitors (-): D-saccharic acid 1,4-lactone monohydrate (a betaG-specific inhibitor)
Source tissue: CT26/betaG cell, colon carcinoma CT26 cells expressing beta-G
Temperature optimum: 37 °C (assay at)
Names used: betaG

Ueyama, J.; Satoh, T.; Kondo, T.; Takagi, K.; Shibata, E.; Goto, M.; Kimata, A.; Saito, I.; Hasegawa, T.; Wakusawa, S.; Kamijima, M. beta-Glucuronidase activity is a sensitive biomarker to assess low-level organophosphorus insecticide exposure (2010), Toxicol. Lett., 193, 115-119.
Organisms: Homo sapiens
Protein: male adults
Substrates and products: 4-methylumbelliferyl-beta-D-glucuronide + H2O -> 4-methylumbelliferol + D-glucuronate
Activators (+): chlorpyrifos-methyl; diazinon; dichlorvos; fenitrothion; fenthion; organophosphorous insecticides lead to several fold increased plasma enzyme activity, overview; propetamphos
Localisation: extracellular
Source tissue: blood plasma
pH optimum: 4.6 (assay at)
Temperature optimum: 37 °C (assay at)
Application: diagnostics (beta-glucuronidase activity is a sensitive biomarker to assess low-level organophosphorus insecticide exposure, e.g. plasma BG activity for low-level organophosphorus-exposure compared to BChE activity, overview)

Qi, F.; Dai, D.; Liu, Y.; Kaleem, I.; Li, C. Effects of low-shear modeled microgravity on the characterization of recombinant beta-D-glucuronidase expressed in Pichia pastoris (2011), Appl. Biochem. Biotechnol., 163, 162-172.
Organisms: Talaromyces purpureogenus
Protein: Pgus (A7XS03)
Substrates and products: glycyrrhizin + H2O -> 18beta-glycyrrhetinic acid-3-O-beta-D-glucuronide + beta-D-glucuronic acid
Metals and ions: Ca2+ (activity enhanced); Fe2+ (activity enhanced); K+ (activity enhanced); Mg2+ (activity enhanced); Mn2+ (activity enhanced); the catalytic activity of recombinant PGUS expressed under low-shear modeled microgravity is less affected by metal ions and EDTA as compared with that of normal gravity; Na+ (activity enhanced)
Inhibitors (-): Ag+; Cu2+; EDTA; Zn2+
KM: 1.72 mM for glycyrrhizin (pH 5, 55°C, low-shear modeled microgravity); 7.72 mM for glycyrrhizin (pH 5, 55°C, normal gravity)
kcat: 23.3 s-1 for glycyrrhizin (pH 5, 55°C, low-shear modeled microgravity); 27.84 s-1 for glycyrrhizin (pH 5, 55°C, normal gravity)
kcat/KM: 3.61 mM-1 s-1 for glycyrrhizin (pH 5, 55°C, normal gravity); 13.55 mM-1 s-1 for glycyrrhizin (pH 5, 55°C, low-shear modeled microgravity)
pH optimum: 5
pH range: 5-6
Temperature optimum: 55 °C
Temperature range: 30-45 °C
Cloning: beta-D-glucuronidase gene derived from Penicillium purpurogenum Li-3 is expressed in Pichia pastoris GS115 in two different environments of low-shear modeled microgravity (LSMMG) and normal gravity (NG)
Names used: beta-D-glucuronidase; PGUS

Geary, J.; Nijak, G.; Larson, S.; Talley, J. Hydrolysis of the soluble fluorescent molecule carboxyumbelliferyl-beta-d-glucuronide by E. coli beta-glucuronidase as applied in a rugged, in situ optical sensor (2011), Enzyme Microb. Technol., 49, 6-10.
Organisms: Escherichia coli
Substrates and products: carboxyumbelliferyl-beta-D-glucuronide + H2O -> carboxyumbelliferone + beta-D-glucuronate; methylumbelliferyl-beta-D-glucuronide + H2O -> methylumbelliferone + beta-D-glucuronate
KM: 0.065 mM for methylumbelliferyl-beta-D-glucuronide (pH 6.5, 38°C, Vmax: 0.026 mM/min); 0.91 mM for carboxyumbelliferyl-beta-D-glucuronide (pH 6.5, 38°C, Vmax: 0.041 mM/min)
pH optimum: 6.5
Temperature optimum: 38 °C
Names used: beta-glucuronidase; GUS

Borisenkov, M.F.; Bakutova, L.A.; Latkin, D.S.; Golovchenko, V.V.; Vityazev, F.V. Interaction of microbial beta-glucuronidase with vegetable pectins (2011), J. Agric. Food Chem., 59, 9922-9926.
Organisms: Escherichia coli
Substrates and products: phenolphthalein-beta-D-glucuronide + H2O -> phenolphthalein + D-glucuronic acid
Activators (+): pectin-protein complex (adsorption of beta-glucuronidase on biopolymers is studied by the retention of the enzyme on the membrane of a concentrator with a pore diameter of 300 kDa and by native PAGE. Pectin-protein complexes (fractions PPC/CP and PPC/C) are established to increase the activity of beta-glucuronidase by 50 and 100%, respectively. There is a positive correlation between the increase of beta-glucuronidase activity in the presence of carbohydrates and enzyme adsorption on the polymers. The activity of the enzyme in the gel after electrophoresis of the PPC/+ beta-glucuronidase mixture is inversely proportional to the concentration of PPC/C in the mixture)
Temperature optimum: assay carried out at room temperature
Names used: beta-glucuronidase

Ramadan, A.; Eissa, H.; El-Domyati, F.; Saleh, O.; Ibrahim, N.; Salama, M.; Mahfouz, M.; Bahieldin, A. Characterization of inhibitor(s) of beta-glucuronidase enzyme activity in GUS-transgenic wheat (2011), Plant Cell Tissue Organ Cult., 107, 373-381.
Organisms: Escherichia coli
Inhibitors (-): D-saccharic acid-1,4-lactone; glucuronic acid
Temperature optimum: 37 °C (assay at)
Cloning: over-expressed in wheat plants
Application: molecular biology (beta-glucuronidase is the most frequent reporter gene in plants. Beta-glucuronidase enzyme activity is not only tissue-specific but also genotype-dependent)
Names used: beta-glucuronidase; GUS